kcnip1a (ZFIN:ZDB-GENE-080721-17)
GO-CAM causal activity model. Organism: Danio rerio.

Annotated activities:
- kcnip1a acts causally upstream of or within cilium movement [PMID 25139857]
Other statements:
- kcnip1a (located in cytoplasm) [PMID 25139857]
- kcnip1a (located in nucleus) [PMID 25139857]